aflatoxin B1, aflatoxin B2 biosynthetic gene cluster from Aspergillus flavus (MIBiG BGC0000006)

Organism: Aspergillus flavus (NCBI taxon 5059)
Biosynthetic class: PKS
Locus: AY510451.1
Annotation: completeness unknown, quality questionable.

Compounds
aflatoxin B1: class Cyclic polyketide, Polycyclic polyketide; SMILES COc1cc2c(c3oc(=O)c4c(c13)CCC4=O)[C@@H]1C=CO[C@@H]1O2; bioactivity: tumor promoter at 48.04 nanomolar, antibacterial at 100.0 µg/mL; structure evidence: Experimental values match with authentic standard [doi:10.1094/phyto-79-808, doi:10.1534/g3.120.401405]; database ids pubchem:186907, chemspider:13758, chembl:CHEMBL1697694
aflatoxin B2: class Cyclic polyketide, Polycyclic polyketide; SMILES COc1cc2c(c3c1c4c(c(=O)o3)C(=O)CC4)[C@@H]5CCO[C@@H]5O2; structure evidence: Experimental values match with authentic standard [doi:10.1534/g3.120.401405]; database ids npatlas:NPA010640, chemspider:2006507, pubchem:2724360

Genes, in cluster order
aflT (AAS90092.1; 537 aa, + strand): AflT. predicted role: transport
pksA (AAS90093.1; 2109 aa, - strand): PksA. predicted role: biosynthetic; domain order SAT - PKS_KS(Iterative-KS) - PKS_AT - PT - PP-binding - Thioesterase
nor-1 (AAS90110.1; 271 aa, + strand): Nor-1. predicted role: biosynthetic, additional; domain order PKS_KR
fas-2_hexA (AAS90111.1; 1671 aa, - strand): Fas-2/HexA. predicted role: biosynthetic, additional; domain order PKS_KS(Iterative-KS) - ACPS
AAS90095.1 (1888 aa, + strand): Fas-1/HexB. predicted role: biosynthetic, additional; domain order PKS_AT - PKS_AT
AAS90091.1 (444 aa, - strand): AflR
aflJ (AAS90096.1; 438 aa, + strand): AflJ. predicted role: biosynthetic, additional
adhA (AAS90097.1; 278 aa, + strand): AdhA. predicted role: biosynthetic, additional
estA (AAS90098.1; 314 aa, + strand): EstA. predicted role: biosynthetic, additional
norA (AAS90094.1; 388 aa, + strand): NorA. predicted role: biosynthetic, additional
ver-1 (AAS90099.1; 262 aa, + strand): Ver-1. predicted role: biosynthetic, additional; domain order PKS_KR
verA (AAS90100.1; 493 aa, + strand): verA. predicted role: biosynthetic, additional; domains p450
avnA (AAS90101.1; 495 aa, - strand): AvnA. predicted role: biosynthetic, additional; domains p450
verB (AAS90102.1; 500 aa, - strand): VerB. predicted role: biosynthetic, additional; domains p450
avfA (AAS90112.1; 282 aa, - strand): AvfA
omtB (AAS90103.1; 386 aa, - strand): OmtB. predicted role: biosynthetic, additional
omtA (AAS90104.1; 418 aa, - strand): OmtA. predicted role: biosynthetic, additional
ordA (AAS90105.1; 528 aa, + strand): OrdA. predicted role: biosynthetic, additional; domains p450
vbs (AAS90106.1; 643 aa, + strand): VBS. predicted role: biosynthetic, additional; domains DAO
cypX (AAS90107.1; 508 aa, - strand): CypX. predicted role: biosynthetic, additional; domains p450
moxY (AAS90108.1; 581 aa, + strand): MoxY. predicted role: other
ordB (AAS90109.1; 266 aa, - strand): OrdB
hypA (AAS90113.1; 498 aa, - strand): hypothetical protein

References: PMID 15528514, doi:10.1094/phyto-79-808, doi:10.1534/g3.120.401405, url:https://aacrjournals.org/cancerres/article/28/4/770/476856/sequential-morphologic-changes-in-aflatoxin-b1, doi:10.1128/jb.93.1.59-64.1967